Organism: Mus musculus
Source: CORUM 5.0

Subunits:
Ddx1
Ddx21
Dhx36
Ticam1

Complex: Ddx1-Ddx21-Dhx36-Ticam1 complex